Transcription factor: SRY (sex determining region Y)
Organism: Homo sapiens
Source: TRRUST v2
Content: regulatory links found by sentence-based text mining and checked by hand

Activated targets (3):
- ETV2 (ETS variant transcription factor 2): PMID 22613723
- SOX9 (SRY-box transcription factor 9): PMID 11980203, 19513096, 19753101, 22215485, 22613723, 21408189, 21412441
- WDR5 (WD repeat domain 5): PMID 22523547

Targets, direction not stated (3):
- NFKBIB (NFKB inhibitor beta): PMID 12475944
- PROM1 (prominin 1): PMID 21947321
- TH (tyrosine hydroxylase): PMID 20124442, 22568433
